Pathway figure: Interactions between picornavirus 2C protein and the NFKB and retinoic acid-inducible gene I (RIG-I)-like receptor (RLR) pathways
Paper: The Structure, Function, and Mechanisms of Action of Enterovirus Non-structural Protein 2C. Shao-Hua Wang, et al. Front Microbiol. 2020;11:615965. PMC7767853, F4
Automatic matches of the figure's words to Homo sapiens gene names (unchecked): NOD2, MAVS, IRF3
Automatic matches of the figure's words to Mus musculus gene names (unchecked): Pv, Nod2, Mavs, Irf3, Ifna

Caption: Interactions between picornavirus 2C protein and the NF-κB and retinoic acid-inducible gene I (RIG-I)-like receptor (RLR) pathways. Enterovirus 2C proteins are mainly involved in downregulation of pro-inflammatory cytokines by targeting the NF-κB pathway, while foot-and-mouth disease virus (FMDV) 2C regulates the corresponding pathway by suppressing the expression of NOD-2. Two picornavirus 2C proteins, including encephalomyocarditis virus (EMCV) and seneca valley virus (SVV), are shown to target the MDA5 and RIG-I of the RLR pathway which may cause downstream mediators to counteract antiviral innate immunity.
